Ligand: Agrn
Organism: Mus musculus
Protein name: Agrin

Receptors in cell-cell communication lists:
Musk (Muscle, skeletal receptor tyrosine-protein kinase): listed by Baccin 2020, Cain 2020, CellTalkDB, ConnectomeDB2025, LIANA mouse consensus, NicheNet v1, Skelly 2018; inferred from the human pair; ecm ligand; curators' verdict: not expressed; PMID 8653787
Atp1a3 (Sodium/potassium-transporting ATPase subunit alpha-3): listed by Baccin 2020, Cain 2020, CellTalkDB, ConnectomeDB2025, LIANA mouse consensus, Skelly 2018; inferred from the human pair; membrane ligand; curators' verdict: not expressed; PMID 16630822
Lrp4 (Low-density lipoprotein receptor-related protein 4): listed by Baccin 2020, Cain 2020, CellTalkDB, ConnectomeDB2025, LIANA mouse consensus, Skelly 2018; membrane ligand; curators' verdict: not expressed; PMID 18848351
Dag1 (Dystroglycan 1): listed by CellChatDB v2, ConnectomeDB2025, LIANA mouse consensus, NicheNet v1; AGRN signalling; ecm-receptor; KEGG: mmu04512; inferred from the human pair; PMID 28581497
Itgb1 (Integrin beta-1): listed by ConnectomeDB2025, LIANA mouse consensus, NicheNet v1; inferred from the human pair; predicted; PMID 9367446
Itgav (Integrin alpha-V): listed by ConnectomeDB2025, NicheNet v1; inferred from the human pair; predicted; PMID 9367446
Lrp1 (Prolow-density lipoprotein receptor-related protein 1): listed by LIANA mouse consensus, NicheNet v1; predicted
Lrp2 (Low-density lipoprotein receptor-related protein 2): listed by LIANA mouse consensus, NicheNet v1; predicted
Ncam1 (Neural cell adhesion molecule 1): listed by ConnectomeDB2025, NicheNet v1; inferred from the human pair; predicted; PMID 8807193
Ptprs (Receptor-type tyrosine-protein phosphatase S): listed by ConnectomeDB2025, NicheNet v1; inferred from the human pair; predicted; PMID 11865065
Lrp8 (Low-density lipoprotein receptor-related protein 8): listed by NicheNet v1; predicted